Pathway figure: Predicted flux distributions during aerobic respiratory growth with succinate
Paper: Global insights into energetic and metabolic networks in Rhodobacter sphaeroides. Saheed Imam, et al. BMC Syst Biol. 2013;7:89-89. PMC3849096, F4

Caption: Predicted flux distributions during aerobic respiratory growth with succinate. Map of R. sphaeroides central carbon metabolism showing flux distributions predicted by iRsp1095 during aerobic growth with succinate. All fluxes are in mmol/gDW h. The fluxes in black are those predicted for the wild type cells, while those in red are predictions made for the ΔpntAB deletion strain. Reactions with no flux values are predicted to have a zero flux. To improve accuracy of predictions, fluxes were constrained using publicly available genome-wide expression data from wild type cells grown aerobically on succinate (see Methods). Green arrows indicate the predicted NADPH generating reactions under these conditions. The entry point of some other carbon sources utilized by R. sphaeroides are also shown (blue boxes). It should be noted that the predicted fluxes shown represent only one of many optimal solutions from the FBA solution space. Also note that R. sphaeroides does not possess a homolog of 6-Phosphogluconate dehydrogenase, which links the pentose phosphate pathway (PPP) with the Entner-Doudoroff (ED) pathway in some other organisms. TCA – tricarboxylic acid; G6P – Glucose 6-phosphate; F6P – Fructose 6-Phosphate; F1,6P – Fructose 1,6-bisphosphate; G3P – Glyceraldehyde 3-phosphate; DHAP – Dihydroxyacetone phosphate; 6PGL – phosphoglucono-δ-lactone; 6PG – 6-Phosphogluconate; KDPG – 2-Keto-3-deoxy-6-phosphogluconate; PEP – Phosphoenolpyruvate; Pyr – Pyruvate; A-CoA – Acetyl-CoA; CIT – Citrate; ISOCIT – Isocitrate; 2-OG – 2-oxoglutarate; SUCC-CoA – Succinyl CoA; SUCC – Succinate; FUM – Fumarate; MAL – Malate; OAA – Oxaloacetate; AA-CoA – acetoacetyl-CoA; 3HB-CoA – 3-hydroxy butyryl-CoA; Cr-CoA – crotonyl-CoA; EM-CoA – Ethylmalonyl-CoA; MM-CoA – β-methylmalyl-CoA; PROP-CoA – Propionyl-CoA; PHB – Polyhydroxybutyrate.
